Lipid IV(A) biosynthesis in Thiobacillus denitrificans (strain ATCC 25259 / T1)

Class: Glycolipid biosynthesis

Sub-pathway: lipid IV(A) from (3R)-3-hydroxytetradecanoyl-[acyl-carrier-protein] and UDP-N-acetyl-alpha-D-glucosamine
Step 1 of 6: Acyl-[acyl-carrier-protein]--UDP-N-acetylglucosamine O-acyltransferase, gene lpxA (Tbd_0797), UniProt Q3SKM9, EC 2.3.1.129
  a (3R)-hydroxyacyl-[ACP] + UDP-N-acetyl-alpha-D-glucosamine = a UDP-3-O-[(3R)-3-hydroxyacyl]-N-acetyl-alpha-D-glucosamine + holo-[ACP] [RHEA:67812]
  Location: Cytoplasm
  Function: Involved in the biosynthesis of lipid A, a phosphorylated glycolipid that anchors the lipopolysaccharide to the outer membrane of the cell.
  Evidence for the pathway: by sequence model
Step 2 of 6: UDP-3-O-acyl-N-acetylglucosamine deacetylase, gene lpxC (Tbd_0126), UniProt Q3SMG6, EC 3.5.1.108
  a UDP-3-O-[(3R)-3-hydroxyacyl]-N-acetyl-alpha-D-glucosamine + H2O = a UDP-3-O-[(3R)-3-hydroxyacyl]-alpha-D-glucosamine + acetate [RHEA:67816]
  Cofactors: Zn(2+)
  Evidence for the pathway: by sequence model
Step 6 of 6: Tetraacyldisaccharide 4'-kinase, gene lpxK (Tbd_1508), UniProt Q3SIR4, EC 2.7.1.130
  a lipid A disaccharide + ATP = a lipid IVA + ADP + H(+) [RHEA:67840]
  Function: Transfers the gamma-phosphate of ATP to the 4'-position of a tetraacyldisaccharide 1-phosphate intermediate (termed DS-1-P) to form tetraacyldisaccharide 1,4'-bis-phosphate (lipid IVA).
  Evidence for the pathway: by sequence model
